Pathway figure: Opportunities and challenges of pain-related myocardial ischemia-reperfusion injury
Paper: Opportunities and challenges of pain-related myocardial ischemia-reperfusion injury. Wenhua Jiang, et al. Front Physiol. 2022;13:900664. PMC9481353, F1
Possible Mus musculus genes, matched automatically to the figure's text: us, ras, Gsk3b

Caption: The signaling pathways involved in myocardial IPC and RPCT. This diagram depicts the protective effect of ischemic and non-ischemic preconditioning on acute myocardial ischemia. Transient I/R prior to ischemia attenuated subsequent sustained I/R injury. Remote IPC refers to the ischemic preconditioning of other organs and tissues, such as kidney, mesenteric artery and limbs that besides the heart, that can also protect the myocardium from I/R injury. IPC is mainly involved in myocardial protection through the Reperfusion Injury Salvage Kinase (RISK) pathway, PI3K-Akt and Mek1/2-Erk1/2 pathways, and Survivor Activator Factor Enhancement (SAFE), TNF and JAK-STAT signaling pathways. Distal nonischemic stimuli, including electrical stimulation, skin incisions, and acute pain, improve myocardial I/R injury by stimulating peripheral nerves to release cardioprotective factors into the bloodstream of the myocardium. (RISK, Reperfusion Injury Salvage Kinase; SAFE, Survivor Activator Factor Enhancement; mPTP, mitochondrial permeability transition pore).
